MNXR160659: Transport of PhePheAsn, Extracellular

Reaction: PMF [side 1] + Phenylalanyl-Phenylalaninyl-Asparagine [side 1] = PMF [side 2] + Phenylalanyl-Phenylalaninyl-Asparagine [side 2]
Mass and charge balanced. Transport between compartments.
Compounds:
- PMF (MNXM01; mnx:PMF), H, charge 1, SMILES [H+]
- Phenylalanyl-Phenylalaninyl-Asparagine (MNXM744839; biggM:phepheasn), C22H26N4O5, charge 0, SMILES NC(=O)C[C@@H](NC(=O)[C@H](CC1=CC=CC=C1)NC(=O)[C@H](N)CC1=CC=CC=C1)C(=O)O

The same reaction in each source database:
- BiGG PHEPHEASNt (Transport of PhePheAsn, Extracellular): H+ [cytosol] + Phenylalanyl-Phenylalaninyl-Asparagine [cytosol] = H+ [extracellular] + Phenylalanyl-Phenylalaninyl-Asparagine [extracellular]
- VMH PHEPHEASNt: h [extracellular] + Phenylalanyl-Phenylalaninyl-Asparagine [extracellular] => h [cytosol] + Phenylalanyl-Phenylalaninyl-Asparagine [cytosol]
